TASOR: pathway-derived functional interactions
Reactome functional interaction network. Organism: Homo sapiens.

- TASOR acts on [catalysis, same complex, shared input] H3-3A, H3C1, H3C15, H4C1.
- TASOR is functionally linked, without direction, to [same complex, shared input] ATF7IP, MORC2, MTREX, RBM7, SETDB1, ZCCHC8.
- TASOR is functionally linked, without direction, to [same complex] MPHOSPH8, PPHLN1.